S-nitro-N-acetylpenicillamine
Bos taurus, Comparative Toxicogenomics Database, MeSH C110881

Interactions in context:
- S-nitro-N-acetylpenicillamine inhibits the reaction [IL6 protein results in increased phosphorylation of STAT3 protein] (PMID 16150460)
